CNIH3: pathway-derived functional interactions
Reactome functional interaction network. Organism: Homo sapiens.

- CNIH3 is acted on by [catalysis] CSNK1D.
- CNIH3 is functionally linked, without direction, to [same complex, same reaction] TRAPPC2B.
- CNIH3 is functionally linked, without direction, to [same complex, shared input] GOLGA2, GORASP1, GRIA1, RAB1A, SAR1B, SEC13, SEC16A, SEC16B, SEC22B, SEC23A, SEC23IP, SEC24A, SEC24B, SEC24C, SEC24D, SEC31A, TFG, TRAPPC1, TRAPPC10, TRAPPC2L, TRAPPC3, TRAPPC4, TRAPPC5, TRAPPC6A, TRAPPC6B, TRAPPC9, USO1.
- CNIH3 is functionally linked, without direction, to [shared input] BET1, GOSR2, SCFD1, STX5.